Relations of Homo sapiens FKBP9P1 in Comparative Toxicogenomics Database, through Pathway Commons

FKBP9P1 is affected by 2,2',5,5'-tetrachlorobiphenyl [PMID 36804509]; N,N-diethyl-m-toluamide [PMID 28991164]; aflatoxin B1 [PMID 30157460]; benzo[a]pyrene [PMID 27901495]; doxorubicin [PMID 29803840]; ethylparaben [PMID 37690743]; fipronil [PMID 28991164]; sodium arsenite [PMID 34032870].